Causal activity model. Organism: Mus musculus.

1. activity of Errfi1 [direct assay, mutant phenotype: PMID 22975324]
   occurs in: epithelial cell [PMID 22975324]
   is causally upstream of or within apoptotic process [direct assay, mutant phenotype: PMID 22975324]
2. activity of Errfi1 [mutant phenotype: PMID 22975324]
   occurs in: epithelium [PMID 22975324]
   is causally upstream of or within tissue homeostasis [mutant phenotype: PMID 22975324]
3. activity of Errfi1 [direct assay: PMID 22975324]
   occurs in: epithelial cell [PMID 22975324]
   is causally upstream of or within regulation of protein tyrosine kinase activity [direct assay: PMID 22975324]
4. activity of Errfi1 [direct assay: PMID 22975324]
   is causally upstream of or within epidermal growth factor receptor signaling pathway [direct assay: PMID 22975324]
5. activity of Errfi1 [mutant phenotype: PMID 22975324]
   is causally upstream of or within response to epidermal growth factor [mutant phenotype: PMID 22975324]
6. protein binding, enabled by Errfi1 [physical interaction: PMID 22975324]
7. protein binding, enabled by Egfr [physical interaction: PMID 22975324]
8. protein binding, enabled by Abl1 [physical interaction: PMID 22975324]

Gene products: Abl1, Egfr, Errfi1

Model: Errfi1 mouse PMID:22975324